cyclin D1*/CDK6/CDKN1B (CDK6:cyclin D1*:p27Kip1*)
Signalling relations curated in SPIKE. Organism: Homo sapiens.
Generated from Curie s750. Matched to complex s724 CDK6_Thr_pho:cyclin D1*:p27Kip1*. Matched to complex s724 CDK6_Thr_pho:cyclin D1*:p27Kip1*

- Complex with members: CDKN1B, CDK6, CCND1
- Upstream: CAK activates (+) cyclin D1*/CDK6/CDKN1B. CDK activity stimulated by its CAK-complex phosphorylation. PMID: 12459251 ref REACTOME) PMID: 16782892 Generated from Curie catalysis re174_c_s749 and reaction (re174) [Calzone 2008, PMID 18319725]
- Downstream: cyclin D1*/CDK6/CDKN1B activates (+) p107*/E2F4/DP2*. PMID: 12006580 Generated from Curie catalysis re92_c_s724 and reaction (re92) [Calzone 2008, PMID 18319725]
- Downstream: cyclin D1*/CDK6/CDKN1B activates (+) p130*/E2F4/DP2*/_br_Sin3B/HDAC1/SUV39H1. PMID: 12006580 Generated from Curie catalysis re289_c_s724 and reaction (re289) [Calzone 2008, PMID 18319725]